Relations of Homo sapiens LINC01589 in Comparative Toxicogenomics Database, through Pathway Commons

LINC01589 is affected by S-(1,2-dichlorovinyl)-L-cysteine [PMID 35811015]; diallyl disulfide [PMID 36758788]; lipopolysaccharide [PMID 35811015]; sodium arsenite [PMID 34032870].